hsa-miR-149-5p
Homo sapiens, miRTarBase

Content: experimentally tested microRNA to target interactions; genes are those of the organism named

Repressed targets with strong evidence (20):
- FGFR1 (fibroblast growth factor receptor 1): Luciferase reporter assay, qRT-PCR, Western blot; PMID 24463821
- GPC1 (glypican 1): Luciferase reporter assay, qRT-PCR, Western blot; PMID 24463821
- MYD88 (MYD88 innate immune signal transduction adaptor): ELISA, qRT-PCR, Western blot (site aaGAUGAGACUGAUGCGGAGCCAGa); ELISA, qRT-PCR, Western blot, luciferasereporterassay; PMID 24375488, 31855318
- HNRNPA1 (heterogeneous nuclear ribonucleoprotein A1): Luciferase reporter assay, Western blotting, qRT-PCR, ChIP-seq, RNA pull down assay (site CUUAGCAGGAGAGGA-GAGCCAGA); PMID 37252969
- FOXM1 (forkhead box M1): Luciferase reporter assay, Western blot (site UGACCGCAUGGGUGUGAGCCAGC, UGACCGCAUGGGUGUGUGGCUCC); Luciferase reporter assay, qRT-PCR, Western blot; PMID 23762558, 27415661
- PTGER2 (prostaglandin E receptor 2): ELISA, Luciferase reporter assay, qRT-PCR, Western blot (site uacacauauaguguacAGCCAGa); PMID 25916550
- BBC3 (BCL2 binding component 3): Immunofluorescence, Luciferase reporter assay, Northern blot, qRT-PCR, Western blot (site ACCACUAGCCUCCUGGAGCCAGA); PMID 23873935
- KAT8 (lysine acetyltransferase 8): Luciferase reporter assay, Western blotting, qRT-PCR, ELISA; PMID 32973937
- FOXC1 (forkhead box C1): Luciferase reporter assay, qRT-PCR (site  AUUAUACAUCCCUGUGAGCCAGA); PMID 34957298
- RGS17 (regulator of G protein signaling 17): Luciferase reporter assay, Western blotting, qRT-PCR (site UAUAAAUAAAUUGGAGAGCCAGA); PMID 33790651
- FASLG (Fas ligand): Luciferase reporter assay, qRT-PCR, Western blot; PMID 28013316
- IL6 (interleukin 6): ELISA, Luciferase reporter assay, qRT-PCR, Western blot (site auauccuuuguuuCAGAGCCAGa); ELISA, Luciferase reporter assay, qRT-PCR, Western blot; PMID 25916550, 34198264
- GIT1 (GIT ArfGAP 1): Immunofluorescence, Immunohistochemistry, Luciferase reporter assay, Microarray, qRT-PCR, Western blot (site GCACCCTATCCCCAUGAGCCAGU, GCACCCTATCCCCAUTCGAACTU); PMID 24608434
- FGF21 (fibroblast growth factor 21): Western blot; PMID 27061435
- RIGI (RNA sensor RIG-I): Luciferase reporter assay, Western blotting, qRT-PCR (site UGGUGCAGGCGGGGAGCCAGAG); PMID 32232013
- PPM1F (protein phosphatase, Mg2+/Mn2+ dependent 1F): Luciferase reporter assay, Western blot; PMID 26498692
- MTHFR (methylenetetrahydrofolate reductase): Immunoblot, Luciferase reporter assay, qRT-PCR, Western blot (site GGCAGCU, GAGCCAG); PMID 28045918
- SP1 (Sp1 transcription factor): Luciferase reporter assay (site atctcccttagaagagagctcag); Luciferase reporter assay, Western blotting, qRT-PCR, ChIP-seq, RNA pull down assay (site AUCUCCCUUAGAAGA----GAGCCAGU); PMID 22821729, 22819824, 37252969
- ZBTB2 (zinc finger and BTB domain containing 2): Immunohistochemistry, Luciferase reporter assay, qRT-PCR, Western blot (site CACAAGACAAAACAGGAGCCAGA, CACAAGACAAAACAGACCGCGCA); PMID 23144691
- MMP9 (matrix metallopeptidase 9): Luciferase reporter assay, qRT-PCR, Western blotting (site GAGCCAGU); PMID 31956374

Weak evidence from CLASH, PMID 23622248 (305):
PLSCR3, ACLY, RPL15, PALM2AKAP2, ERAL1, AGAP3, TCF20, HNRNPU, ATAD3A, YTHDF1, NACA, LIG1, UBE2N, NR2F1, KCTD2, DNAJA3, BTBD9, LIG3, MT-ND6, ABL1, DCUN1D5, SUPT5H, NOMO3, ARRB2, JCAD,
LRIG1, HECTD4, UXT, HOXA10, HSPA1B, GOLIM4, PSMD8, HARS1, HIPK2, SSR2, MARS2, MBTD1, SELENON, RAP1GAP2, PSMD1, SIPA1L3, POLD3, PTPRK, CARMIL1, MAD1L1, PIGB, CNTROB, LRRC41, RFC2, KANSL1,
GNA12, TSLIG3B, CCAR2, DNAJC19, TKT, EWSR1, PFKL, UBE2S, OSBPL8, HCFC1, SDC1, LRRC8A, EIF3C, AKT2, NFIX, FDFT1, SERINC1, NOC2L, TMEM237, HNRNPAB, CTNNBL1, CARNMT1, DNMT1, AATF, DYNC1H1,
TRIP6, MYH9, SIGIRR, ZNF621, P3H3, SEC23IP, PPP6R2, YIPF5, FBXL16, DDX23, TOX3, E2F3, CYFIP2, RAN, PPP4R1, WDR62, CDK5RAP2, NUP98, ZNF318, ZWINT, NAT10, GCN1, PEX6, TRAP1, ATP5F1A,
PBX1, PHKA2, EEF1D, TTL, ATP5MC2, RPL18, ALYREF, ZNHIT6, AKAP13, TRIM28, TACC3, HNRNPH1, H2AC18, RGS12, KHSRP, MT-CO1, GPAT4, USF1, MED22, BIRC5, MIDEAS, RPL18A, GAPDH, MID1, YWHAE,
DCTN5, ACTG1, NUCKS1, PLOD1, YBX1, NGRN, RBBP6, OBSL1, ESPL1, RAB5C, NPM1, SRSF1, EP300, RAPGEF2, DCAF13, TRIP12, EFCAB14, HDAC7, DDB1, LDLR, PSKH1, ZNF276, FPGS, RPS16, TNPO3,
HES4, FAM216A, SKI, PQBP1, ITSN2, AGPAT3, SMS, ANKRD11, TMEM50A, NSD1, KIF22, MICAL1, DDT, KPNB1, EIF4H, RB1, PIK3C3, EEF1B2, MAN2A1, JUN, RNPS1, CBS, PRRC2C, USP15, FZD5,
KIF1A, EZR, HSPA8, CALR, C21orf58, LTBP3, SNRNP200, DHX30, DHX9, KDM8, PLEKHO1, H2AC13, RPAIN, PITX1, CENPB, CALD1, CSNK1E, NSUN2, GIGYF1, ZSWIM8, NELFB, DNAAF5, DCTN2, FOXK1, PABPC1,
ATN1, C1orf35, FHOD1, RPS9, TMEM59, NRDE2, STAG1, AGO1, PPP4C, EIF4B, KLHDC3, POLR1G, EDF1, DCTN4, SPAG5, YARS2, LRRC42, MATR3, RCC1, COG1, FLNA, KNTC1, VAV3, GLUL, CCT6A,
DMTN, NUP214, GFPT2, HOXD13, BIN3, ZNF146, ILF3, PABPC3, TBC1D10B, FKBP4, SMC1A, ARMC10, TASOR2, ETS2, DYRK1B, SNRPD2, TXN, NONO, MSRB1, SMCR8, ESS2, CEP20, RRP1, FSTL1, GARRE1,
ZNF385A, SATB2, RBM7, SCYL3, CCT4, KIF1C, LEPROTL1, ILF2, ESD, IFI30, PRPF6, ZNF346, BID, UBE2E2, M6PR, PARP1, MRPS25, NECAP2, RAVER2, LRRFIP1, DESI1, MLX, PSAP, RPLP0, SBF1,
POLR2E, FBN2, CNOT11, POLR3D, GJA3, CEP170B, SCD, SPHK2, WASH3P, ARPC2, CSTF2, KCTD20, LGI2, GPI, FAF2, SAR1A, SMCHD1, KREMEN1, NUDCD3, HUWE1, WNK1, GSK3A, FXR1, ZFTA, SCAMP3,
SLC2A1, GRAMD4, DBN1, HDAC2, WASHC2C

Weak evidence from HITS-CLIP, PMID 19536157 (11):
ATP5MF-PTCD1, BACE2, DCTPP1, KHNYN, NLRC5, PDE1B, PTCD1, RPL34, RRM2, TYRO3, ZNF598

Weak evidence from HITS-CLIP, PMID 21572407 (2):
- ORAI2 (ORAI calcium release-activated calcium modulator 2)
- RRP7A (ribosomal RNA processing 7 homolog A)

Weak evidence from HITS-CLIP, PMID 23313552 (7):
- UTP18 (UTP18 small subunit processome component)
- HNRNPA1L2 (heterogeneous nuclear ribonucleoprotein A1 like 2)
- ALDH6A1 (aldehyde dehydrogenase 6 family member A1)
- ADAM17 (ADAM metallopeptidase domain 17)
- ARSK (arylsulfatase family member K)
- SLCO3A1 (solute carrier organic anion transporter family member 3A1)
- TMEM70 (transmembrane protein 70)

Weak evidence from HITS-CLIP, PMID 23824327 (27):
- ARHGAP22 (Rho GTPase activating protein 22)
- ARHGEF39 (Rho guanine nucleotide exchange factor 39)
- DNPEP (aspartyl aminopeptidase)
- ERGIC1 (endoplasmic reticulum-golgi intermediate compartment 1)
- FBXL2 (F-box and leucine rich repeat protein 2)
- HM13 (histocompatibility minor 13)
- IBA57 (iron-sulfur cluster assembly factor IBA57)
- LRRTM2 (leucine rich repeat transmembrane neuronal 2)
- MAGEB4 (MAGE family member B4)
- MYPN (myopalladin)
- NIPA1 (NIPA magnesium transporter 1)
- NPTX1 (neuronal pentraxin 1)
- PACS2 (phosphofurin acidic cluster sorting protein 2)
- PCLAF (PCNA clamp associated factor)
- PEX26 (peroxisomal biogenesis factor 26)
- PIWIL1 (piwi like RNA-mediated gene silencing 1)
- POLR3K (RNA polymerase III subunit K)
- PRR13 (proline rich 13)
- PTAFR (platelet activating factor receptor)
- RAB11FIP1 (RAB11 family interacting protein 1)
- SERPINC1 (serpin family C member 1)
- TRMT10B (tRNA methyltransferase 10B)
- TWSG1 (twisted gastrulation BMP signaling modulator 1)
- UST (uronyl 2-sulfotransferase)
- ZNF419 (zinc finger protein 419)
- ZNF429 (zinc finger protein 429)
- ZNF610 (zinc finger protein 610)

Weak evidence from HITS-CLIP, PMID 27418678 (3):
- CERS4 (ceramide synthase 4)
- GARIN1A (golgi associated RAB2 interactor 1A)
- OSTM1 (osteoclastogenesis associated transmembrane protein 1)

Weak evidence from PAR-CLIP, PMID 21572407 (4):
AURKA RNF2 SERPINH1 CRAMP1

Weak evidence from PAR-CLIP, PMID 22012620 (4):
- RIC8A (RIC8 guanine nucleotide exchange factor A)
- SIX4 (SIX homeobox 4)
- UGDH (UDP-glucose 6-dehydrogenase)
- ZNF468 (zinc finger protein 468)

Weak evidence from PAR-CLIP, PMID 23446348 (6):
- ATP5MC1 (ATP synthase membrane subunit c locus 1)
- CLK4 (CDC like kinase 4)
- EIF3F (eukaryotic translation initiation factor 3 subunit F)
- EIF5 (eukaryotic translation initiation factor 5)
- MRPL17 (mitochondrial ribosomal protein L17)
- SLC35F6 (solute carrier family 35 member F6)

Weak evidence from PAR-CLIP, PMID 23592263 (2):
- AAR2 (AAR2 splicing factor)
- MARCKSL1 (MARCKS like 1)

Weak evidence from PAR-CLIP, PMID 23708386 (1):
- GFER (growth factor, augmenter of liver regeneration)

Weak evidence from PAR-CLIP, PMID 26701625 (8):
CAPN15, CENPO, DOHH, PPIP5K1, RMND5A, SH3BGRL3, TTC22, ZNF175

Weak evidence from PAR-CLIP, PMID 27292025 (2):
- NAA10 (N-alpha-acetyltransferase 10, NatA catalytic subunit)
- TBC1D14 (TBC1 domain family member 14)

Weak evidence from qRT-PCR, PMID 34051087 (2):
- PARP2 (poly(ADP-ribose) polymerase 2)
- CASP8 (caspase 8)
